Atpaf2 (MGI:MGI:2180561)
GO-CAM causal activity model. Organism: Mus musculus.

Annotated activities:
- Atpaf2 has no recorded molecular function [no data found: GO_REF:0000015]
Other statements:
- Atpaf2 (located in mitochondrion) [high throughput direct assay: PMID 18614015]